Pathway figure: The susceptibility of SF3B1K700E-mutated cells to BV-6-induced cytotoxicity, along with the signalling pathways involved
Paper: The cancer-associated SF3B1K700E spliceosome mutation confers enhanced sensitivity to BV-6-induced cytotoxicity. Lydia E. Roets, et al. Cell Death Dis. 2025 Dec;16(1). PMC12216663, F6
Automatic matches of the figure's words to Homo sapiens gene names (unchecked): TNF, TRADD, TRAF2, TRAF5, RIPK1, XIAP, FADD, BID

Caption: (1) The bivalent SMAC mimetic, BV-6, serves as a dual cIAP1 and XIAP inhibitor. (2) BV-6 causes cIAP1 to auto-ubiquitinate thereby targeting cIAP1 for proteasomal degradation. (3) Loss of cIAP1 promotes non-canonical NF-κB signalling and upregulation of NF-κB target genes including TNF. (4) This may promote death receptor signalling through autocrine production of death receptor ligands such as TNF-α (5) Disruption of RIP(K1) ubiquitination promotes the formation of cytosolic TNF Complex II that (6) activates downstream executioner caspases-3/7. (5) Reduced levels of the endogenous caspase-8 inhibitor, cFLIP, in SF3B1K700E cells further promote caspase-8 activation within TNF Complex II, enabling proteolytic cleavage of BID. (7) The resulting truncated BID (tBID) can then be bound and sequestered by pro-survival proteins (e.g., BCL-2, BCL-XL, and MCL-1), however, when these pro-survival proteins are saturated or absent, (8) as is the case for BCL-2 levels in SF3B1K700E cells, tBID and other pro-apoptotic factors can promote mitochondrial outer membrane permeabilisation (MOMP) and the release of apoptogenic factors. In conjunction with (9) BV-6-mediated inhibition of XIAP, this leads to enhanced activation of the mitochondrial (intrinsic) pathway that, in turn, (10) activates downstream executioner caspases-3/7 and culminates in RIP(K1)-dependent apoptosis. *P < 0.05; **P < 0.01; ***P < 0.001; ****P < 0.0001
